Pathway figure: Dynamic remodeling of extracellular vesicle cargo composition in response to microenvironmental stressors during hematological malignant transformation
Paper: Extracellular vesicle cargo dynamics in the bone marrow microenvironment: from hematopoietic homeostasis to malignant transformation. Federica Zanotti, et al. Extracell Vesicle. 2026 Jun;7(NA). PMC13290280, F5
Text mining of the figure suggests these Homo sapiens genes: TNF, RAB27B, SIRT1, GAS6
Text mining of the figure suggests these Mus musculus genes: Tnf, Rab27b, Mir486, Sirt1

Caption: Dynamic remodeling of extracellular vesicle cargo composition in response to microenvironmental stressors during hematological malignant transformation. (A) Hypoxia: Low O2/HIF-1α stress in erythroleukemia cells drives upregulation of miR-486 in both the intracellular compartment and secreted EVs. EV transfer of miR-486 to recipient HSPCs suppresses Sirt1, promoting aberrant erythropoiesis and contributing to erythroleukemic cell expansion. (B) Inflammation: TNF-α/IFN-γ stress activates RAB27B-dependent pathways and NF-κB signaling in BM-stromal cells, remodeling their EV cargo to include immunomodulatory proteins and altered miRNA profiles that prime the pre-malignant state. Once malignancy is established, these stromal EVs enhance chemoresistance, promote M2 macrophage polarization, and drive stromal reprogramming to sustain tumor growth. (C) Chemotherapy: Chemotherapy stress triggers bidirectional EV-mediated crosstalk between leukemic cells and mesenchymal stromal cells. Stromal EVs deliver anti-apoptotic proteins (MCL-1), drug efflux pumps (MDR1, MRP1), and translation initiation factors (eIF4A) alongside pro-survival factors (IL-6, Gas-6, Galectin-3) to residual leukemic cells, conferring chemoresistance and sustaining malignant cell survival and proliferation. BM, bone marrow; EV, extracellular vesicle; HIF-1α, hypoxia-inducible factor 1-alpha; HSPC, hematopoietic stem and progenitor cell; MDR1, multidrug resistance protein 1; MRP1, multidrug resistance-associated protein 1; NF-κB, nuclear factor kappa B. Image created with BioRender
